A mathematical model (cellular organisms)

Compartments: batch (size 1)

Species
- S: initial 1; fixed
- P: initial 1; fixed
- X: initial 1
- Y: initial 1

Reactions
1. r1 (conversion): S + Y => 2 X
   rate = k1 * S * Y
   with k1 = 8
2. r2 (conversion): 2 X => X + Y
   rate = k2 * X^2
   with k2 = 1
3. r3 (conversion): X + Y => P + Y
   rate = k3 * X * Y
   with k3 = 1
4. r4 (conversion): X => P
   rate = k4 * X
   with k4 = 1.5

This is Wilhelm2009_BistableReaction (BioModels BIOMD0000000233).

Organism: cellular organisms
Publication: PMID 19737387
Annotated as: GO:0009889

This a model from the article:
The smallest chemical reaction system with bistability
Thomas Wilhelm BMC Systems Biology2009;Sep 8;3:90. 19737387,
Abstract:
Background
Bistability underlies basic biological phenomena, such as cell division, differentiation, cancer onset, and apoptosis. So far biologists identified two necessary conditions for bistability: positive feedback and ultrasensitivity.
Results
Biological systems are based upon elementary mono- and bimolecular chemical reactions. In order to definitely clarify all necessary conditions for bistability we here present the corresponding minimal system. According to our definition, it contains the minimal number of (i) reactants, (ii) reactions, and (iii) terms in the corresponding ordinary differential equations (decreasing importance from i-iii). The minimal bistable system contains two reactants and four irreversible reactions (three bimolecular, one monomolecular).
We discuss the roles of the reactions with respect to the necessary conditions for bistability: two reactions comprise the positive feedback loop, a third reaction filters out small stimuli thus enabling a stable 'off' state, and the fourth reaction prevents explosions. We argue that prevention of explosion is a third general necessary condition for bistability, which is so far lacking discussion in the literature.
Moreover, in addition to proving that in two-component systems three steady states are necessary for bistability (five for tristability, etc.), we also present a simple general method to design such systems: one just needs one production and three different degradation mechanisms (one production, five degradations for tristability, etc.). This helps modelling multistable systems and it is important for corresponding synthetic biology projects.
Conclusion
The presented minimal bistable system finally clarifies the often discussed question for the necessary conditions for bistability. The three necessary conditions are: positive feedback, a mechanism to filter out small stimuli and a mechanism to prevent explosions. This is important for modelling bistability with simple systems and for synthetically designing new bistable systems. Our simple model system is also well suited for corresponding teaching purposes.
This is a Systems Biology Markup Language (SBML) file, generated by MathSBML 2.9.0 [8-Oct-2008] 30-Jun-2009 17:26:58(GMT+00:59). SBML is a form of XML, and most XML files will not display properly in an internet browser. To view the contents of an XML file use the "Page Source" or equivalent button on you browser.